Organism: Kocuria rhizophila (strain ATCC 9341 / DSM 348 / NBRC 103217 / DC2201)

Sub-pathway: pyruvate from D-glyceraldehyde 3-phosphate
Step 4 of 5: Enolase, gene eno (KRH_17820), UniProt B2GM13, EC 4.2.1.11
  (2R)-2-phosphoglycerate = phosphoenolpyruvate + H2O [RHEA:10164]
  Cofactors: Mg(2+)
  Location: Cytoplasm. Secreted. Cell surface
  Evidence for the pathway: by sequence model

Pathway: glycolysis (carbohydrate degradation) in Kocuria rhizophila (strain ATCC 9341 / DSM 348 / NBRC 103217 / DC2201).
